Automatic matches of the figure's words to Homo sapiens gene names (unchecked): FGFR3, NOX4, CAD, DFFB, ACOD1, GJB6, CYBB

Caption: In non-CAD patients, ACh-induced dilation is equally mediated by NO, H2O2 and unknown EDH factor with the involvement of NOX4 in the dilatory response. In CAD arterioles, the contribution of both NO and H2O2 is diminished while an NO/H2O2-independent hyperpolarizing pathway becomes predominant. Mechanistically, the change in vasodilator mechanisms during CAD is associated with reduced NO release as well as an increased expression of NOX2. SOD mimetic tempol improves both NO and H2O2 contribution to the dilation in adipose arterioles from CAD subjects. Black text and lines represent findings obtained in the present study, while grey elements represent mechanisms derived from previously published articles. Green highlights indicate the effects of tempol observed in our experiments. Line thickness reflects the relative contribution of each pathway to ACh-induced dilation, as determined in our experiments
Paper: The role of NO, H2O2, and non-NO/H2O2 mechanisms in acetylcholine (ACh)-induced dilation of human arterioles in the absence and presence of coronary artery disease. Kostiantyn Drachuk, et al. Basic Res Cardiol. 2025 Dec;120(6). PMC13046465, F8
Pathway figure: Schematic diagram illustrating the proposed mechanisms by which ACh induces smooth muscle relaxation in human adipose arterioles of non-CAD and CAD patients (created in BioRender. Drachuk, K. (2025) https://BioRender.com/n9ra9df)
